Pathway figure: Novel Experimental Therapies for Treatment of Pulmonary Arterial Hypertension
Paper: Novel Experimental Therapies for Treatment of Pulmonary Arterial Hypertension. Ronald Zolty. J Exp Pharmacol. 2021;13:817-857. PMC8380049, F2
Possible Homo sapiens genes, matched automatically to the figure's text: SMAD4, SMAD5, SMAD1, BMP10, BMPR2

Caption: Schematic of BMP signaling pathway signaling implicated in PAH pathogenesis. BMP9 and BMP10 present in the circulation initiate signaling by binding and bringing together BMPR2 and ALKI. BMPR2 phosphorylated ALK1 which then propagate the signal through phosphorylation of SMAD 1/5/8. Subsequently, SMAD 4 forms a complex with SMAD 1/5/8, which translocates to the nucleus regulating the expression of target genes.
